2,4,4',5-tetrachlorobiphenyl
Homo sapiens, Comparative Toxicogenomics Database, MeSH C541132

2,4,4',5-tetrachlorobiphenyl results in increased phosphorylation of protein:
- MAPK1, MAPK3, MDM2 (PMID 19751709)

2,4,4',5-tetrachlorobiphenyl results in decreased expression of protein:
- SERPINA7 (PMID 19750101)

Interactions in context:
- 2,4,4',5-tetrachlorobiphenyl inhibits the reaction [Metribolone results in increased activity of AR protein] (PMID 18324785)
- [SULT1A1 protein co-treated with CYP2E1 protein] results in increased susceptibility to 2,4,4',5-tetrachlorobiphenyl (PMID 27913846)
- [[SULT1A1 protein co-treated with CYP2E1 protein] results in increased susceptibility to 2,4,4',5-tetrachlorobiphenyl] which results in increased mutagenesis of HPRT1 gene (PMID 27913846)
- 2,4,4',5-tetrachlorobiphenyl affects the expression of and affects the secretion of TSHB protein (PMID 19750101)

Effects on cell and tissue processes:
- [Persistent Organic Pollutants results in increased abundance of 2,4,4',5-tetrachlorobiphenyl] which results in increased negative regulation of ovarian follicle development, in Ovarian Follicle (PMID 33945905)
- 2,4,4',5-tetrachlorobiphenyl results in increased production of molecular mediator of immune response, in Blood (PMID 18995849)
- 2,4,4',5-tetrachlorobiphenyl affects regulation of thyroid-stimulating hormone secretion, in Serum (PMID 19750101)
- 2,4,4',5-tetrachlorobiphenyl affects thyroid hormone metabolic process, in Serum (PMID 19750101)
- 2,4,4',5-tetrachlorobiphenyl affects triglyceride metabolic process, in Serum (PMID 22421054)
